Left side:
- a 3-O-[beta-D-galactosyl-(1->3)-N-acetyl-alpha-D-galactosaminyl]-L-seryl-[protein]: GENERIC:13922; reactive part a 3-O-[beta-D-galactosyl-(1->3)-N-acetyl-alpha-D-galactosaminyl]-L-serine residue (CHEBI:137949)
- 3'-phosphoadenylyl sulfate [3'-phosphonato-5'-adenylyl sulfate(4−)]: CHEBI:58339; formula C10H11N5O13P2S, charge -4; SMILES Nc1ncnc2c1ncn2[C@@H]1O[C@H](COP(=O)([O-])OS(=O)(=O)[O-])[C@@H](OP(=O)([O-])[O-])[C@H]1O
Right side:
- a 3-O-[3'-O-sulfo-beta-D-galactosyl-(1->3)-N-acetyl-alpha-D-galactosaminyl]-L-seryl-[protein]: GENERIC:19864; reactive part a 3-O-[3'-O-sulfo-beta-D-galactosyl-(1->3)-N-acetyl-alpha-D-galactosaminyl]-L-serine residue (CHEBI:232294)
- adenosine 3',5'-bisphosphate [adenosine 3',5'-bismonophosphate(4−)]: CHEBI:58343; formula C10H11N5O10P2, charge -4; SMILES Nc1ncnc2c1ncn2[C@@H]1O[C@H](COP(=O)([O-])[O-])[C@@H](OP(=O)([O-])[O-])[C@H]1O
- H(+) [hydron]: CHEBI:15378; formula H, charge 1; SMILES [H+]
Reaction SMILES (left to right): *N[C@@H](CO[C@H]1O[C@H](CO)[C@H](O)[C@H](O[C@@H]2O[C@H](CO)[C@H](O)[C@H](O)[C@H]2O)[C@H]1NC(C)=O)C(*)=O.NC1=NC=NC2=C1N=CN2[C@@H]1O[C@H](COP(=O)([O-])OS(=O)(=O)[O-])[C@@H](OP(=O)([O-])[O-])[C@H]1O>>*N[C@@H](CO[C@H]1O[C@H](CO)[C@H](O)[C@H](O[C@@H]2O[C@H](CO)[C@H](O)[C@H](OS(=O)(=O)[O-])[C@H]2O)[C@H]1NC(C)=O)C(*)=O.NC1=NC=NC2=C1N=CN2[C@@H]1O[C@H](COP(=O)([O-])[O-])[C@@H](OP(=O)([O-])[O-])[C@H]1O.[H+]
Status: approved, chemically balanced.

Literature: PMID:34954141, PMID:11333265, PMID:14701868

These participants make up RHEA:82319: a 3-O-[beta-D-galactosyl-(1->3)-N-acetyl-alpha-D-galactosaminyl]-L-seryl-[protein] + 3'-phosphoadenylyl sulfate = a 3-O-[3'-O-sulfo-beta-D-galactosyl-(1->3)-N-acetyl-alpha-D-galactosaminyl]-L-seryl-[protein] + adenosine 3',5'-bisphosphate + H(+)
